Rouhimoghadam2018 - GPR30/PI3K/MAPK/STAT signaling pathway in normal and cancer cells (BioModels MODEL2002250001) (part 5 of 5)

Publication: PMID 30050469

In the current study, we aimed to simulate the GPR30/PI3K/MAPK/STAT signaling pathway in normal and cancer cells by the use of ordinary differential equation modeling. In addition, we planned to show that MAPK activation pattern is different between normal and cancer models.
Publication: Tamoxifen-Induced Apoptosis of MCF-7 Cells via GPR30/PI3K/MAPKs Interactions: Verification by ODE Modeling and RNA Sequencing. | Rouhimoghadam M, Safarian S, Carroll JS, Sheibani N, Bidkhori G | Frontiers in physiology , 1/ 2018 , Volume 9 , pages: 907 , PubMed ID: 30050469 | Department of Cell and Molecular Biology, School of Biology, College of Science, University of Tehran, Tehran, Iran. | Tamoxifen (Nolvadex) is one of the most widely used and effective therapeutic agent for breast cancer. It benefits nearly 75% of patients with estrogen receptor (ER)-positive breast cancer that receive this drug. Its effectiveness is mainly attributed to its capacity to function as an ER antagonist, blocking estrogen binding sites on the receptor, and inhibiting the proliferative action of the receptor-hormone complex. Although, tamoxifen can induce apoptosis in breast cancer cells via upregulation of pro-apoptotic factors, it can also promote uterine hyperplasia in some women. Thus, tamoxifen as a multi-functional drug could have different effects on cells based on the utilization of effective concentrations or availability of specific co-factors. Evidence that tamoxifen functions as a GPR30 (G-Protein Coupled Receptor 30) agonist activating adenylyl cyclase and EGFR (Epidermal Growth Factor Receptor) intracellular signaling networks, provides yet another means of explaining the multi-functionality of tamoxifen. Here ordinary differential equation (ODE) modeling, RNA sequencing and real time qPCR analysis were utilized to establish the necessary data for gene network mapping of tamoxifen-stimulated MCF-7 cells, which express the endogenous ER and GPR30. The gene set enrichment analysis and pathway analysis approaches were used to categorize transcriptionally upregulated genes in biological processes. Of the 2,713 genes that were significantly upregulated following a 48 h incubation with 250 μM tamoxifen, most were categorized as either growth-related or pro-apoptotic intermediates that fit into the Tp53 and/or MAPK signaling pathways. Collectively, our results display that the effects of tamoxifen on the breast cancer MCF-7 cell line are mediated by the activation of important signaling pathways including Tp53 and MAPKs to induce apoptosis.

- Function_for_139(mw7c321241_c341_4da6_abe2_565e93a7d678, mw90da2d5a_5325_4abb_b331_40ab768e9d5a, mwe09de3f0_8cef_4ce0_8060_c0a328abbb16) = mw7c321241_c341_4da6_abe2_565e93a7d678 * mw90da2d5a_5325_4abb_b331_40ab768e9d5a / mwe09de3f0_8cef_4ce0_8060_c0a328abbb16
- Function_for_140(mw90da2d5a_5325_4abb_b331_40ab768e9d5a, mwbef15dce_d7a7_4b07_8245_1e58b69b53ba, mwe09de3f0_8cef_4ce0_8060_c0a328abbb16) = mwbef15dce_d7a7_4b07_8245_1e58b69b53ba * mw90da2d5a_5325_4abb_b331_40ab768e9d5a / mwe09de3f0_8cef_4ce0_8060_c0a328abbb16
- Function_for_141(mw35946fbc_6c77_4670_97f8_2fa8eaa38614, mw4f08c4ec_d1b8_4ec4_85d4_678306dd23c4, mwe09de3f0_8cef_4ce0_8060_c0a328abbb16, mwf09b936b_deb2_4ab7_aee6_499f49ac3d44) = mw35946fbc_6c77_4670_97f8_2fa8eaa38614 * mwf09b936b_deb2_4ab7_aee6_499f49ac3d44 * mw4f08c4ec_d1b8_4ec4_85d4_678306dd23c4 / mwe09de3f0_8cef_4ce0_8060_c0a328abbb16
- Function_for_142(mw29251f7c_8632_4a58_b2a4_10ecc50ede08, mw718faf88_3ec1_4768_ae4c_9841d3643fec, mwe09de3f0_8cef_4ce0_8060_c0a328abbb16) = mw718faf88_3ec1_4768_ae4c_9841d3643fec * mw29251f7c_8632_4a58_b2a4_10ecc50ede08 / mwe09de3f0_8cef_4ce0_8060_c0a328abbb16
- Function_for_143(mw1e780c42_0c04_4fa4_9a83_38c4c3cacbad, mwcab46db6_db79_45e5_80d6_576aa8cded3f, mwe09de3f0_8cef_4ce0_8060_c0a328abbb16, mwf09b936b_deb2_4ab7_aee6_499f49ac3d44) = mw1e780c42_0c04_4fa4_9a83_38c4c3cacbad * mwf09b936b_deb2_4ab7_aee6_499f49ac3d44 * mwcab46db6_db79_45e5_80d6_576aa8cded3f / mwe09de3f0_8cef_4ce0_8060_c0a328abbb16
- Function_for_144(mwac1bee53_725c_47cd_8d31_e2c8295e99d6, mwe09de3f0_8cef_4ce0_8060_c0a328abbb16, mwffaba75e_b5fe_4500_a285_2aba97b8518e) = mwffaba75e_b5fe_4500_a285_2aba97b8518e * mwac1bee53_725c_47cd_8d31_e2c8295e99d6 / mwe09de3f0_8cef_4ce0_8060_c0a328abbb16
- Function_for_145(mw0a060a64_655b_4e6b_8d45_9a32dc71ae48, mw29251f7c_8632_4a58_b2a4_10ecc50ede08, mwcab46db6_db79_45e5_80d6_576aa8cded3f, mwe09de3f0_8cef_4ce0_8060_c0a328abbb16) = mw0a060a64_655b_4e6b_8d45_9a32dc71ae48 * mw29251f7c_8632_4a58_b2a4_10ecc50ede08 * mwcab46db6_db79_45e5_80d6_576aa8cded3f / mwe09de3f0_8cef_4ce0_8060_c0a328abbb16
- Function_for_146(mw3f170a05_0269_4b2a_90df_5daec75763f7, mwd0e3c27d_c24f_4288_89e1_277be7c4030c, mwe09de3f0_8cef_4ce0_8060_c0a328abbb16) = mw3f170a05_0269_4b2a_90df_5daec75763f7 * mwd0e3c27d_c24f_4288_89e1_277be7c4030c / mwe09de3f0_8cef_4ce0_8060_c0a328abbb16
- Function_for_147(mw7e23b961_186b_47a0_a8b5_5e9957766792, mwac1bee53_725c_47cd_8d31_e2c8295e99d6, mwe09de3f0_8cef_4ce0_8060_c0a328abbb16, mwe634a6f1_fa16_4633_869f_071b77e2488d) = mwe634a6f1_fa16_4633_869f_071b77e2488d * mwac1bee53_725c_47cd_8d31_e2c8295e99d6 * mw7e23b961_186b_47a0_a8b5_5e9957766792 / mwe09de3f0_8cef_4ce0_8060_c0a328abbb16
- Function_for_148(mw100dca7f_c6e2_471a_93e4_1e983d3930c3, mw7e23b961_186b_47a0_a8b5_5e9957766792, mwd0e3c27d_c24f_4288_89e1_277be7c4030c, mwe09de3f0_8cef_4ce0_8060_c0a328abbb16) = mw100dca7f_c6e2_471a_93e4_1e983d3930c3 * mwd0e3c27d_c24f_4288_89e1_277be7c4030c * mw7e23b961_186b_47a0_a8b5_5e9957766792 / mwe09de3f0_8cef_4ce0_8060_c0a328abbb16
- Function_for_149(mw1b44741d_9283_4e0e_8835_088d8534fa71, mw602508d1_532b_404f_b2ba_47377317e397, mwb561d9f3_a9ed_4bdb_8d40_87be5cc3237a, mwe09de3f0_8cef_4ce0_8060_c0a328abbb16) = mw1b44741d_9283_4e0e_8835_088d8534fa71 * mw602508d1_532b_404f_b2ba_47377317e397 * mwb561d9f3_a9ed_4bdb_8d40_87be5cc3237a / mwe09de3f0_8cef_4ce0_8060_c0a328abbb16
- Function_for_150(mw4b6d9472_8b23_4ca6_90fc_8dbbae8ca1fc, mw6c80c1bb_f45e_4f3a_a064_75cb7274247d, mwaf61bd57_4126_4a42_9165_98a808843f85, mwe09de3f0_8cef_4ce0_8060_c0a328abbb16) = mwaf61bd57_4126_4a42_9165_98a808843f85 * mw6c80c1bb_f45e_4f3a_a064_75cb7274247d * mw4b6d9472_8b23_4ca6_90fc_8dbbae8ca1fc / mwe09de3f0_8cef_4ce0_8060_c0a328abbb16
- Function_for_151(mw4e76fedc_7f38_4ec7_8795_687a68ec06bc, mwd9857f08_c480_49f3_a818_e63143316094, mwe09de3f0_8cef_4ce0_8060_c0a328abbb16) = mw4e76fedc_7f38_4ec7_8795_687a68ec06bc * mwd9857f08_c480_49f3_a818_e63143316094 / mwe09de3f0_8cef_4ce0_8060_c0a328abbb16
- Function_for_152(mw5a57c078_5c42_4c94_982b_b3c231d8cffc, mw6c80c1bb_f45e_4f3a_a064_75cb7274247d, mwe09de3f0_8cef_4ce0_8060_c0a328abbb16) = mw5a57c078_5c42_4c94_982b_b3c231d8cffc * mw6c80c1bb_f45e_4f3a_a064_75cb7274247d / mwe09de3f0_8cef_4ce0_8060_c0a328abbb16
- Function_for_153(mw6021d9b4_06fd_46d1_9b5a_bb4df502d625, mw9dcaa655_a755_426e_a3fa_1ad7c3c45575, mwd9857f08_c480_49f3_a818_e63143316094, mwe09de3f0_8cef_4ce0_8060_c0a328abbb16) = mw6021d9b4_06fd_46d1_9b5a_bb4df502d625 * mwd9857f08_c480_49f3_a818_e63143316094 * mw9dcaa655_a755_426e_a3fa_1ad7c3c45575 / mwe09de3f0_8cef_4ce0_8060_c0a328abbb16
- Function_for_154(mw7cff9a0e_094d_498e_bf7f_7b162c61d63a, mw8e61dc82_2e82_49cb_bad2_d0c4506bd167, mwd9857f08_c480_49f3_a818_e63143316094, mwe09de3f0_8cef_4ce0_8060_c0a328abbb16) = mw8e61dc82_2e82_49cb_bad2_d0c4506bd167 * mwd9857f08_c480_49f3_a818_e63143316094 * mw7cff9a0e_094d_498e_bf7f_7b162c61d63a / mwe09de3f0_8cef_4ce0_8060_c0a328abbb16
- Function_for_155(mw66ac98c4_7e7b_4071_954d_43eb17584220, mw71bc088d_1d27_40b8_b5a1_516e8503615b, mwd9857f08_c480_49f3_a818_e63143316094, mwe09de3f0_8cef_4ce0_8060_c0a328abbb16) = mw71bc088d_1d27_40b8_b5a1_516e8503615b * mwd9857f08_c480_49f3_a818_e63143316094 * mw66ac98c4_7e7b_4071_954d_43eb17584220 / mwe09de3f0_8cef_4ce0_8060_c0a328abbb16
- Function_for_r92(mw3c3648cb_6d56_4d9d_be47_129483778fd6, mw6353aa36_d4a4_4254_8a1f_1f7f571d4233, mwe09de3f0_8cef_4ce0_8060_c0a328abbb16) = mw3c3648cb_6d56_4d9d_be47_129483778fd6 * mw6353aa36_d4a4_4254_8a1f_1f7f571d4233 / mwe09de3f0_8cef_4ce0_8060_c0a328abbb16
- Function_for_r93(mw11f8de84_6639_486d_bf17_8f7021f54b66, mw3d81860d_d786_4fcc_b8bb_64f1a2d7739d, mw6e01967b_3e2a_433d_bec6_9f9cf3ba243c, mw98405e53_330b_4a64_a700_a62bb3f21426, mwc1935afc_56b1_4a87_923c_ae6d82455d80, mwe09de3f0_8cef_4ce0_8060_c0a328abbb16) = (mw98405e53_330b_4a64_a700_a62bb3f21426 * mwc1935afc_56b1_4a87_923c_ae6d82455d80 - mw11f8de84_6639_486d_bf17_8f7021f54b66 * mw3d81860d_d786_4fcc_b8bb_64f1a2d7739d * mw6e01967b_3e2a_433d_bec6_9f9cf3ba243c) / mwe09de3f0_8cef_4ce0_8060_c0a328abbb16
- Function_for_r94(mw11e520e6_b1f1_4802_af71_92a2bd9cb644, mw16796ffe_4764_4a9f_942e_149f42c1cd28, mw3d81860d_d786_4fcc_b8bb_64f1a2d7739d, mw65e1222f_39ad_4a29_ae76_04b7d591af38, mwd7f41594_8377_4e2e_9528_45d5a82ffdb4, mwe09de3f0_8cef_4ce0_8060_c0a328abbb16) = (mw65e1222f_39ad_4a29_ae76_04b7d591af38 * mw3d81860d_d786_4fcc_b8bb_64f1a2d7739d - mw11e520e6_b1f1_4802_af71_92a2bd9cb644 * mw16796ffe_4764_4a9f_942e_149f42c1cd28 * mwd7f41594_8377_4e2e_9528_45d5a82ffdb4) / mwe09de3f0_8cef_4ce0_8060_c0a328abbb16
- Function_for_r95(mw6a4e035b_11a7_4155_9a78_cfba13631cb1, mwa6e82fc9_a0ce_461c_93c8_17f3c807c1a1, mwe09de3f0_8cef_4ce0_8060_c0a328abbb16) = mw6a4e035b_11a7_4155_9a78_cfba13631cb1 * mwa6e82fc9_a0ce_461c_93c8_17f3c807c1a1 / mwe09de3f0_8cef_4ce0_8060_c0a328abbb16
- Function_for_r96(mw11a8b702_b8ac_4513_b4aa_063e51089812, mw236a3250_4c96_4f6e_b94c_ab3d12852801, mw6eebbe41_cf28_46e8_930c_26f50e08d602, mw751c2663_d807_482f_991b_c8032cb6d996, mwcef73e0e_d195_4077_ae71_723664ee1602, mwe09de3f0_8cef_4ce0_8060_c0a328abbb16) = (mw6eebbe41_cf28_46e8_930c_26f50e08d602 * mw236a3250_4c96_4f6e_b94c_ab3d12852801 - mw751c2663_d807_482f_991b_c8032cb6d996 * mwcef73e0e_d195_4077_ae71_723664ee1602 * mw11a8b702_b8ac_4513_b4aa_063e51089812) / mwe09de3f0_8cef_4ce0_8060_c0a328abbb16
- Function_for_r97(mw11a8b702_b8ac_4513_b4aa_063e51089812, mw16796ffe_4764_4a9f_942e_149f42c1cd28, mwa6e82fc9_a0ce_461c_93c8_17f3c807c1a1, mwb1b46773_a218_4f99_a000_a98fbc1275d7, mwd2d0b340_bbdb_40bd_9eac_992a2a402b94, mwe09de3f0_8cef_4ce0_8060_c0a328abbb16) = (mwd2d0b340_bbdb_40bd_9eac_992a2a402b94 * mw16796ffe_4764_4a9f_942e_149f42c1cd28 * mw11a8b702_b8ac_4513_b4aa_063e51089812 - mwb1b46773_a218_4f99_a000_a98fbc1275d7 * mwa6e82fc9_a0ce_461c_93c8_17f3c807c1a1) / mwe09de3f0_8cef_4ce0_8060_c0a328abbb16
- Function_for_r98(mw11a8b702_b8ac_4513_b4aa_063e51089812, mw193f2553_1ab3_4b07_9b4b_201ee9e08c96, mw1a0cb97a_b657_430b_963c_92217f643081, mw3d81860d_d786_4fcc_b8bb_64f1a2d7739d, mwb7292ff5_dd13_41aa_b9b8_2c0c75d35fb1, mwe09de3f0_8cef_4ce0_8060_c0a328abbb16) = (mw193f2553_1ab3_4b07_9b4b_201ee9e08c96 * mw3d81860d_d786_4fcc_b8bb_64f1a2d7739d * mw11a8b702_b8ac_4513_b4aa_063e51089812 - mwb7292ff5_dd13_41aa_b9b8_2c0c75d35fb1 * mw1a0cb97a_b657_430b_963c_92217f643081) / mwe09de3f0_8cef_4ce0_8060_c0a328abbb16
- Function_for_r101(mw11a8b702_b8ac_4513_b4aa_063e51089812, mw3676a900_b098_4a74_a511_e15984ca0cd2, mw57a44eb0_ace7_4294_905a_219e87d3c281, mwc1935afc_56b1_4a87_923c_ae6d82455d80, mwe09de3f0_8cef_4ce0_8060_c0a328abbb16, mwf68a0726_94b5_4be1_933f_1ac48053601d) = (mw3676a900_b098_4a74_a511_e15984ca0cd2 * mwc1935afc_56b1_4a87_923c_ae6d82455d80 * mw11a8b702_b8ac_4513_b4aa_063e51089812 - mwf68a0726_94b5_4be1_933f_1ac48053601d * mw57a44eb0_ace7_4294_905a_219e87d3c281) / mwe09de3f0_8cef_4ce0_8060_c0a328abbb16
- Function_for_r88(mw014cc419_b720_4b90_9192_2ec6e706c87d, mw0573df9d_f365_40b7_83d4_3846a05aefdc, mw64664eb9_353a_4f1d_a8dc_e22bcb06e2c2, mw78e207c4_4faf_4b48_8e22_1ee666e9cc4c, mwb561d9f3_a9ed_4bdb_8d40_87be5cc3237a, mwe09de3f0_8cef_4ce0_8060_c0a328abbb16) = (mw64664eb9_353a_4f1d_a8dc_e22bcb06e2c2 * mw78e207c4_4faf_4b48_8e22_1ee666e9cc4c * mwb561d9f3_a9ed_4bdb_8d40_87be5cc3237a - mw0573df9d_f365_40b7_83d4_3846a05aefdc * mw014cc419_b720_4b90_9192_2ec6e706c87d) / mwe09de3f0_8cef_4ce0_8060_c0a328abbb16
- Function_for_r89(mw014cc419_b720_4b90_9192_2ec6e706c87d, mw134431c3_e8e5_4375_89a0_2c51a03d65dd, mwe09de3f0_8cef_4ce0_8060_c0a328abbb16) = mw134431c3_e8e5_4375_89a0_2c51a03d65dd * mw014cc419_b720_4b90_9192_2ec6e706c87d / mwe09de3f0_8cef_4ce0_8060_c0a328abbb16
- Function_for_r90(mw22510791_ef7e_4373_907c_9eecbc8adda7, mw62bf5275_ce02_4e86_b3b6_3f87a335e1de, mwcef73e0e_d195_4077_ae71_723664ee1602, mwd7f41594_8377_4e2e_9528_45d5a82ffdb4, mwe09de3f0_8cef_4ce0_8060_c0a328abbb16, mwf59d397b_cfee_4a84_9279_134cc951db8c) = (mw22510791_ef7e_4373_907c_9eecbc8adda7 * mwcef73e0e_d195_4077_ae71_723664ee1602 * mwd7f41594_8377_4e2e_9528_45d5a82ffdb4 - mwf59d397b_cfee_4a84_9279_134cc951db8c * mw62bf5275_ce02_4e86_b3b6_3f87a335e1de) / mwe09de3f0_8cef_4ce0_8060_c0a328abbb16
- Function_for_r91(mw62bf5275_ce02_4e86_b3b6_3f87a335e1de, mw6353aa36_d4a4_4254_8a1f_1f7f571d4233, mw6e01967b_3e2a_433d_bec6_9f9cf3ba243c, mw8d6eacb6_7184_4564_8cde_53e93add2146, mwe09de3f0_8cef_4ce0_8060_c0a328abbb16, mwe2aded94_f2b5_4513_8670_71a86abf7968) = (mwe2aded94_f2b5_4513_8670_71a86abf7968 * mw62bf5275_ce02_4e86_b3b6_3f87a335e1de * mw6e01967b_3e2a_433d_bec6_9f9cf3ba243c - mw8d6eacb6_7184_4564_8cde_53e93add2146 * mw6353aa36_d4a4_4254_8a1f_1f7f571d4233) / mwe09de3f0_8cef_4ce0_8060_c0a328abbb16
- Function_for_r102(mw57a44eb0_ace7_4294_905a_219e87d3c281, mwb4f0353c_d140_44cc_ab75_566fcc2909c5, mwe09de3f0_8cef_4ce0_8060_c0a328abbb16) = mwb4f0353c_d140_44cc_ab75_566fcc2909c5 * mw57a44eb0_ace7_4294_905a_219e87d3c281 / mwe09de3f0_8cef_4ce0_8060_c0a328abbb16
- Function_for_r103(mw11a8b702_b8ac_4513_b4aa_063e51089812, mw6165953d_ce44_4b21_a18a_c401c04993f1, mw6353aa36_d4a4_4254_8a1f_1f7f571d4233, mw99a30aef_212a_4577_bcfd_8c5764057cca, mwd746a5d5_5e65_4a4c_9f84_0e4a3cb7d2fc, mwe09de3f0_8cef_4ce0_8060_c0a328abbb16) = (mw6165953d_ce44_4b21_a18a_c401c04993f1 * mwd746a5d5_5e65_4a4c_9f84_0e4a3cb7d2fc - mw99a30aef_212a_4577_bcfd_8c5764057cca * mw6353aa36_d4a4_4254_8a1f_1f7f571d4233 * mw11a8b702_b8ac_4513_b4aa_063e51089812) / mwe09de3f0_8cef_4ce0_8060_c0a328abbb16
- Function_for_r104(mw2034bbe7_27cc_410c_9870_1f8a5986dfa5, mw94b0216f_3353_4b36_b9b7_fd34a0510b08, mwa6994523_5d45_4000_af0c_3e94073bf183, mwaff92910_ed3d_40b9_a29c_e4866167e828, mwe09de3f0_8cef_4ce0_8060_c0a328abbb16) = mw94b0216f_3353_4b36_b9b7_fd34a0510b08 * mwa6994523_5d45_4000_af0c_3e94073bf183 * mwaff92910_ed3d_40b9_a29c_e4866167e828 / (mw2034bbe7_27cc_410c_9870_1f8a5986dfa5 + mwaff92910_ed3d_40b9_a29c_e4866167e828) / mwe09de3f0_8cef_4ce0_8060_c0a328abbb16
- Function_for_r105(mw0cea56f3_1cdb_410e_a5a4_f3635ba5c94b, mwdf92bdc0_f426_45b0_9ad0_876521f41312, mwe09de3f0_8cef_4ce0_8060_c0a328abbb16) = mw0cea56f3_1cdb_410e_a5a4_f3635ba5c94b * mwdf92bdc0_f426_45b0_9ad0_876521f41312 / mwe09de3f0_8cef_4ce0_8060_c0a328abbb16
- Function_for_106(mw13abe2a6_9905_40e5_8c23_3fc8834b572a, mw2c88e0e2_e9c3_4e4c_bb2e_b0cd1f6420f4, mw2fd710a6_7fe2_4484_bca6_59c187bade8b, mw50a0e884_a88c_46a7_b985_788868bc1029, mwbfcf6773_1915_432c_b1d2_1f246094cc74, mwe09de3f0_8cef_4ce0_8060_c0a328abbb16) = (mw50a0e884_a88c_46a7_b985_788868bc1029 * mwbfcf6773_1915_432c_b1d2_1f246094cc74 * mw13abe2a6_9905_40e5_8c23_3fc8834b572a - mw2c88e0e2_e9c3_4e4c_bb2e_b0cd1f6420f4 * mw2fd710a6_7fe2_4484_bca6_59c187bade8b) / mwe09de3f0_8cef_4ce0_8060_c0a328abbb16
- Function_for_r100(mw11a8b702_b8ac_4513_b4aa_063e51089812, mw4d614bfc_3e20_450e_8890_6326afd0a0d7, mw62bf5275_ce02_4e86_b3b6_3f87a335e1de, mw6d852e8c_c64a_4926_80c4_781a9c04b20e, mw9b937ca3_0d82_46d5_8f5a_0f9701002797, mwe09de3f0_8cef_4ce0_8060_c0a328abbb16) = (mw6d852e8c_c64a_4926_80c4_781a9c04b20e * mw9b937ca3_0d82_46d5_8f5a_0f9701002797 - mw4d614bfc_3e20_450e_8890_6326afd0a0d7 * mw62bf5275_ce02_4e86_b3b6_3f87a335e1de * mw11a8b702_b8ac_4513_b4aa_063e51089812) / mwe09de3f0_8cef_4ce0_8060_c0a328abbb16
- Function_for_r86(mw4f6f44d9_408e_49b2_bedf_d34b2448725e, mwbd6bb050_89bd_41df_8cea_d2e1fb77bafe, mwe09de3f0_8cef_4ce0_8060_c0a328abbb16) = mw4f6f44d9_408e_49b2_bedf_d34b2448725e * mwbd6bb050_89bd_41df_8cea_d2e1fb77bafe / mwe09de3f0_8cef_4ce0_8060_c0a328abbb16
- Function_for_r87(mw2ba1db9a_4483_44fa_a3a2_b4a5ea66898c, mw7033dfd6_53c5_433b_a132_f8cb34dea20f, mwbd416b7b_f9b6_4464_b9e8_be4ac001d13d, mwd3e2533f_8d57_407c_834d_e0dde30b7f4a, mwe09de3f0_8cef_4ce0_8060_c0a328abbb16, mwfc4a9c3d_3ebb_4033_8b7d_f4d7613d2078) = (mwd3e2533f_8d57_407c_834d_e0dde30b7f4a * mw7033dfd6_53c5_433b_a132_f8cb34dea20f - mwbd416b7b_f9b6_4464_b9e8_be4ac001d13d * mwfc4a9c3d_3ebb_4033_8b7d_f4d7613d2078 * mw2ba1db9a_4483_44fa_a3a2_b4a5ea66898c) / mwe09de3f0_8cef_4ce0_8060_c0a328abbb16
- Function_for_r85(mw688106ee_719d_4995_b1a0_faeefdb0af5a, mw78e207c4_4faf_4b48_8e22_1ee666e9cc4c, mw85c8ff7d_8d7c_4403_8a58_4996a3e6ac28, mwbd6bb050_89bd_41df_8cea_d2e1fb77bafe, mwe09de3f0_8cef_4ce0_8060_c0a328abbb16, mwfc4a9c3d_3ebb_4033_8b7d_f4d7613d2078) = (mw688106ee_719d_4995_b1a0_faeefdb0af5a * mwfc4a9c3d_3ebb_4033_8b7d_f4d7613d2078 * mw78e207c4_4faf_4b48_8e22_1ee666e9cc4c - mw85c8ff7d_8d7c_4403_8a58_4996a3e6ac28 * mwbd6bb050_89bd_41df_8cea_d2e1fb77bafe) / mwe09de3f0_8cef_4ce0_8060_c0a328abbb16
- Function_for_111(mw4f575c55_7dff_45d7_94ad_cda9621d5b63, mw74ea5b55_ead0_4b6f_8da0_fd1dcf7e231d, mw9fe16c2b_7271_4e4f_b6de_c149721a3198, mwb6a9aa2c_62e7_410f_9c33_dbe36dfcc4af, mwe09de3f0_8cef_4ce0_8060_c0a328abbb16) = (mw9fe16c2b_7271_4e4f_b6de_c149721a3198 * mwb6a9aa2c_62e7_410f_9c33_dbe36dfcc4af * mwb6a9aa2c_62e7_410f_9c33_dbe36dfcc4af - mw74ea5b55_ead0_4b6f_8da0_fd1dcf7e231d * mw4f575c55_7dff_45d7_94ad_cda9621d5b63) / mwe09de3f0_8cef_4ce0_8060_c0a328abbb16
- Function_for_109(mwa5016035_3f9f_44fc_9f69_1d7a0155eb36, mwb6701ead_d3f2_4eb3_8b08_341cea49a4b2, mwb6a9aa2c_62e7_410f_9c33_dbe36dfcc4af, mwcea1f1c1_2f85_4af1_98ea_ef14cf580c09, mwdc34472c_a6f9_4002_951d_e0e8da64eb42, mwe09de3f0_8cef_4ce0_8060_c0a328abbb16) = (mwb6701ead_d3f2_4eb3_8b08_341cea49a4b2 * mwb6a9aa2c_62e7_410f_9c33_dbe36dfcc4af * mwcea1f1c1_2f85_4af1_98ea_ef14cf580c09 - mwa5016035_3f9f_44fc_9f69_1d7a0155eb36 * mwdc34472c_a6f9_4002_951d_e0e8da64eb42) / mwe09de3f0_8cef_4ce0_8060_c0a328abbb16
- Function_for_113(mw472d5cb9_120e_4f60_bbae_1ae2552837dd, mw81384973_14a0_4498_ab21_f70666d46d7f, mwe09de3f0_8cef_4ce0_8060_c0a328abbb16) = mw81384973_14a0_4498_ab21_f70666d46d7f * mw472d5cb9_120e_4f60_bbae_1ae2552837dd / mwe09de3f0_8cef_4ce0_8060_c0a328abbb16
- Function_for_107(mw2fd710a6_7fe2_4484_bca6_59c187bade8b, mw95e2190d_8e39_419b_ad26_7cc141f7b87b, mwe09de3f0_8cef_4ce0_8060_c0a328abbb16) = mw95e2190d_8e39_419b_ad26_7cc141f7b87b * mw2fd710a6_7fe2_4484_bca6_59c187bade8b / mwe09de3f0_8cef_4ce0_8060_c0a328abbb16
- Function_for_112(mw21d22acd_ddd4_4794_9700_52201984f75b, mw472d5cb9_120e_4f60_bbae_1ae2552837dd, mw4f575c55_7dff_45d7_94ad_cda9621d5b63, mw8cbe6595_6f16_4704_afe2_0dd043a175fa, mwcea1f1c1_2f85_4af1_98ea_ef14cf580c09, mwe09de3f0_8cef_4ce0_8060_c0a328abbb16) = (mw8cbe6595_6f16_4704_afe2_0dd043a175fa * mw4f575c55_7dff_45d7_94ad_cda9621d5b63 * mwcea1f1c1_2f85_4af1_98ea_ef14cf580c09 - mw21d22acd_ddd4_4794_9700_52201984f75b * mw472d5cb9_120e_4f60_bbae_1ae2552837dd) / mwe09de3f0_8cef_4ce0_8060_c0a328abbb16
- Function_for_r99(mw1a0cb97a_b657_430b_963c_92217f643081, mwe09de3f0_8cef_4ce0_8060_c0a328abbb16, mwf4069175_b898_4633_ac1e_20f44431c36a) = mwf4069175_b898_4633_ac1e_20f44431c36a * mw1a0cb97a_b657_430b_963c_92217f643081 / mwe09de3f0_8cef_4ce0_8060_c0a328abbb16
- Function_for_110(mw26164d03_adda_4a21_b5ac_59e1d5a8d8ab, mwdc34472c_a6f9_4002_951d_e0e8da64eb42, mwe09de3f0_8cef_4ce0_8060_c0a328abbb16) = mw26164d03_adda_4a21_b5ac_59e1d5a8d8ab * mwdc34472c_a6f9_4002_951d_e0e8da64eb42 / mwe09de3f0_8cef_4ce0_8060_c0a328abbb16
- Function_for_108(mw341082a0_8017_4cc7_9d00_b1211a196072, mw76d68ace_272d_4178_bba2_74dfdf260c70, mwb6a9aa2c_62e7_410f_9c33_dbe36dfcc4af, mwbfcf6773_1915_432c_b1d2_1f246094cc74, mwe09de3f0_8cef_4ce0_8060_c0a328abbb16, mwe37b936f_7781_4a01_b59b_96bd7db0c49e) = (mw76d68ace_272d_4178_bba2_74dfdf260c70 * mwbfcf6773_1915_432c_b1d2_1f246094cc74 * mwb6a9aa2c_62e7_410f_9c33_dbe36dfcc4af - mwe37b936f_7781_4a01_b59b_96bd7db0c49e * mw341082a0_8017_4cc7_9d00_b1211a196072) / mwe09de3f0_8cef_4ce0_8060_c0a328abbb16
- Function_for_118(mw0facb8f2_95cf_4ddf_a959_b24ba64f320b, mw90b25c4b_ad1a_4ee5_ae20_c60451484516, mwe09de3f0_8cef_4ce0_8060_c0a328abbb16) = mw90b25c4b_ad1a_4ee5_ae20_c60451484516 * mw0facb8f2_95cf_4ddf_a959_b24ba64f320b / mwe09de3f0_8cef_4ce0_8060_c0a328abbb16
- Function_for_119(mw95cb9071_56e2_447d_b7c7_59ac96baa623, mw960bddeb_e567_46dd_b2f3_ed5e6a5c7972, mw9686f53e_d343_45fd_b441_9c992219546a, mwa0806e7a_a90d_4187_9c37_6d9ea569a447, mwe09de3f0_8cef_4ce0_8060_c0a328abbb16, mwe3fd7f65_b0d1_44d9_b6f3_d2f7d332f664) = (mwa0806e7a_a90d_4187_9c37_6d9ea569a447 * mw960bddeb_e567_46dd_b2f3_ed5e6a5c7972 * mwe3fd7f65_b0d1_44d9_b6f3_d2f7d332f664 - mw95cb9071_56e2_447d_b7c7_59ac96baa623 * mw9686f53e_d343_45fd_b441_9c992219546a) / mwe09de3f0_8cef_4ce0_8060_c0a328abbb16
- Function_for_120(mw01c5ceef_57a1_4baa_b2cd_fd39e9588a10, mw0e1be972_fded_4bff_a93d_091ec942485f, mw8c85ff7f_6368_4b11_a2ed_ce83481b55e6, mwba545ecf_c7d4_4a6c_8c47_9e91f052d5a9, mwe09de3f0_8cef_4ce0_8060_c0a328abbb16, mwe3fd7f65_b0d1_44d9_b6f3_d2f7d332f664) = (mwba545ecf_c7d4_4a6c_8c47_9e91f052d5a9 * mwe3fd7f65_b0d1_44d9_b6f3_d2f7d332f664 * mw0e1be972_fded_4bff_a93d_091ec942485f - mw01c5ceef_57a1_4baa_b2cd_fd39e9588a10 * mw8c85ff7f_6368_4b11_a2ed_ce83481b55e6) / mwe09de3f0_8cef_4ce0_8060_c0a328abbb16
- Function_for_121(mw7aba6db3_c7ec_4192_bb5e_0ac4b466c1a5, mw8c85ff7f_6368_4b11_a2ed_ce83481b55e6, mwe09de3f0_8cef_4ce0_8060_c0a328abbb16) = mw7aba6db3_c7ec_4192_bb5e_0ac4b466c1a5 * mw8c85ff7f_6368_4b11_a2ed_ce83481b55e6 / mwe09de3f0_8cef_4ce0_8060_c0a328abbb16
- Function_for_122(mw31eb851a_c381_419d_b694_f158b7f5cfb6, mw960bddeb_e567_46dd_b2f3_ed5e6a5c7972, mwe09de3f0_8cef_4ce0_8060_c0a328abbb16) = mw31eb851a_c381_419d_b694_f158b7f5cfb6 * mw960bddeb_e567_46dd_b2f3_ed5e6a5c7972 / mwe09de3f0_8cef_4ce0_8060_c0a328abbb16
- Function_for_124(mw19122f7d_f92e_4dc0_922f_6b681db65b0b, mw2fd710a6_7fe2_4484_bca6_59c187bade8b, mw548c81c2_c626_4df8_9177_a1a6fc3d4ce8, mw77a6c207_ff8c_463c_9b4e_8a7d96652b79, mwe09b67b9_0d2a_4b82_91ef_5284216beb94, mwe09de3f0_8cef_4ce0_8060_c0a328abbb16) = (mwe09b67b9_0d2a_4b82_91ef_5284216beb94 * mw2fd710a6_7fe2_4484_bca6_59c187bade8b * mw19122f7d_f92e_4dc0_922f_6b681db65b0b - mw77a6c207_ff8c_463c_9b4e_8a7d96652b79 * mw548c81c2_c626_4df8_9177_a1a6fc3d4ce8) / mwe09de3f0_8cef_4ce0_8060_c0a328abbb16
- Function_for_125(mw142e6dc4_ec15_459d_a184_6b20be04f08d, mw1df53838_48e5_4331_9084_3790409ad5ff, mw548c81c2_c626_4df8_9177_a1a6fc3d4ce8, mwb2366216_0b3c_4f28_8303_fec92c68dd57, mwe09de3f0_8cef_4ce0_8060_c0a328abbb16, mwe4573b2c_5f99_40d0_9f9e_c238caa5ccbe) = (mw1df53838_48e5_4331_9084_3790409ad5ff * mw548c81c2_c626_4df8_9177_a1a6fc3d4ce8 * mwb2366216_0b3c_4f28_8303_fec92c68dd57 - mwe4573b2c_5f99_40d0_9f9e_c238caa5ccbe * mw142e6dc4_ec15_459d_a184_6b20be04f08d) / mwe09de3f0_8cef_4ce0_8060_c0a328abbb16
- Function_for_126(mw142e6dc4_ec15_459d_a184_6b20be04f08d, mw8ed5885f_774e_48a0_9338_fe8cdd512023, mwe09de3f0_8cef_4ce0_8060_c0a328abbb16) = mw8ed5885f_774e_48a0_9338_fe8cdd512023 * mw142e6dc4_ec15_459d_a184_6b20be04f08d / mwe09de3f0_8cef_4ce0_8060_c0a328abbb16
- Function_for_127(mw0dc4e5eb_4366_4799_bebc_cfcffe5c06f5, mw19122f7d_f92e_4dc0_922f_6b681db65b0b, mw2c47ae3f_06d9_40ec_a252_535db0ae5caa, mwa6ef5f75_f152_414d_811c_dd037d4b3ca1, mwe09de3f0_8cef_4ce0_8060_c0a328abbb16, mwee51df1b_3f69_43f8_a1d5_5a8c5d0215f2) = (mwa6ef5f75_f152_414d_811c_dd037d4b3ca1 * mw0dc4e5eb_4366_4799_bebc_cfcffe5c06f5 * mw19122f7d_f92e_4dc0_922f_6b681db65b0b - mwee51df1b_3f69_43f8_a1d5_5a8c5d0215f2 * mw2c47ae3f_06d9_40ec_a252_535db0ae5caa) / mwe09de3f0_8cef_4ce0_8060_c0a328abbb16
- Function_for_114(mw13abe2a6_9905_40e5_8c23_3fc8834b572a, mw366e6f17_4081_4cdc_9fa5_0aeb354d692c, mw9f1a7f64_0b37_42df_9dd5_e1a44efdcbba, mwb6a9aa2c_62e7_410f_9c33_dbe36dfcc4af, mwd2c465fb_eea7_499a_8ea4_f318a64cb9ee, mwe09de3f0_8cef_4ce0_8060_c0a328abbb16) = (mw9f1a7f64_0b37_42df_9dd5_e1a44efdcbba * mw13abe2a6_9905_40e5_8c23_3fc8834b572a * mwb6a9aa2c_62e7_410f_9c33_dbe36dfcc4af - mw366e6f17_4081_4cdc_9fa5_0aeb354d692c * mwd2c465fb_eea7_499a_8ea4_f318a64cb9ee) / mwe09de3f0_8cef_4ce0_8060_c0a328abbb16
- Function_for_115(mw1df2caba_8e41_4fe5_a1b5_7777eb98ed1c, mw4f575c55_7dff_45d7_94ad_cda9621d5b63, mwe09de3f0_8cef_4ce0_8060_c0a328abbb16) = mw1df2caba_8e41_4fe5_a1b5_7777eb98ed1c * mw4f575c55_7dff_45d7_94ad_cda9621d5b63 / mwe09de3f0_8cef_4ce0_8060_c0a328abbb16
- Function_for_116(mw4110f531_7513_4786_8896_7c9d969ff558, mw54178365_18c1_47e0_94ee_6b96582c52ef, mw5a798f7a_b4eb_4a27_b413_4ff3956b90e9, mwe09de3f0_8cef_4ce0_8060_c0a328abbb16, mwe3fd7f65_b0d1_44d9_b6f3_d2f7d332f664) = (mw5a798f7a_b4eb_4a27_b413_4ff3956b90e9 * mwe3fd7f65_b0d1_44d9_b6f3_d2f7d332f664 * mwe3fd7f65_b0d1_44d9_b6f3_d2f7d332f664 - mw54178365_18c1_47e0_94ee_6b96582c52ef * mw4110f531_7513_4786_8896_7c9d969ff558) / mwe09de3f0_8cef_4ce0_8060_c0a328abbb16
- Function_for_117(mw0e1be972_fded_4bff_a93d_091ec942485f, mw0facb8f2_95cf_4ddf_a959_b24ba64f320b, mw1ff4e75e_fce5_4a7a_907b_05df4981f80b, mw4110f531_7513_4786_8896_7c9d969ff558, mw8b269d52_eda9_4dd1_8616_ebcf29c971fa, mwe09de3f0_8cef_4ce0_8060_c0a328abbb16) = (mw1ff4e75e_fce5_4a7a_907b_05df4981f80b * mw4110f531_7513_4786_8896_7c9d969ff558 * mw0e1be972_fded_4bff_a93d_091ec942485f - mw8b269d52_eda9_4dd1_8616_ebcf29c971fa * mw0facb8f2_95cf_4ddf_a959_b24ba64f320b) / mwe09de3f0_8cef_4ce0_8060_c0a328abbb16